# Oxct2b, 3-oxoacid CoA transferase 2B (Mus musculus)

Lipid-related gene in the LIPID MAPS Proteome Database (LMP003113). Gene ID 353371. UniProt Q9ESL0.

Synonyms: Scot-t2
Alternate names: succinyl-CoA:3-ketoacid coenzyme A transferase 2B, mitochondrial; 3-oxoacid CoA-transferase 2B; 3-oxoacid-CoA transferase 2B; succinyl CoA:3-oxoacid CoA-transferase; testis-specific succinyl CoA:3-oxoacid CoA-transferase 2; testis-specific succinyl-CoA:3-oxoacid CoA-transferase 2; succinyl-CoA:3-ketoacid-coenzyme A transferase 2B, mitochondrial
Map Location: 4 D2.2 4
EC Number: 2.8.3.5
Catalytic Activity: Succinyl-CoA + a 3-oxo acid = succinate + a 3- oxoacyl-CoA. {ECO:0000255 PROSITE-ProRule:PRU10034}.
Function: Key enzyme for ketone body catabolism. Transfers the CoA moiety from succinate to acetoacetate. Formation of the enzyme-CoA intermediate proceeds via an unstable anhydride species formed between the carboxylate groups of the enzyme and substrate (By similarity). Probably play and important roles in the energy metabolism of spermatozoa. {ECO:0000250}.
Pathway: Ketone metabolism; succinyl-CoA degradation; acetoacetyl- CoA from succinyl-CoA: step 1/1.
Similarity: Belongs to the 3-oxoacid CoA-transferase family. {ECO:0000305}.
Subcellular Location: Mitochondrion {ECO:0000250}.
Subunit: Homodimer. {ECO:0000250}.
Tissue Specificity: Testis specific. Expressed in late spermatids. Accumulates during spermiogenesis. Also detected in the midpiece of spermatozoa. {ECO:0000269 PubMed:11090426}.
KEGG pathways: Butanoate metabolism; Synthesis and degradation of ketone bodies; Valine, leucine and isoleucine degradation
BioCyc pathways: ketolysis
GO function: 3-oxoacid CoA-transferase activity (IEA)
GO process: generation of precursor metabolites and energy (TAS); ketone body catabolic process (IEA)
GO component: mitochondrion (IDA); motile cilium (ISA)
Domains: 3-oxoacid CoA-transferase, subunit A; 3-oxoacid CoA-transferase, subunit B; 3-oxoacid_CoA-transferase; Coenzyme A transferase active site; Coenzyme A transferase binding site; Coenzyme A transferase family I